Pathway: dTTP biosynthesis
Organism: Brucella abortus (strain 2308)

Class: Pyrimidine metabolism

Member: Thymidylate synthase, gene thyA (BAB1_1418), UniProt Q2YS22, EC 2.1.1.45
  dUMP + (6R)-5,10-methylene-5,6,7,8-tetrahydrofolate = 7,8-dihydrofolate + dTMP [RHEA:12104]
  Location: Cytoplasm
  Evidence for the pathway: by sequence model
